Events in order:
1. Molecular initiating event: Blockade, L-Type Calcium Channels [molecular level]
2. Key event: Decrease, Calcium currents [cellular level]
3. Key event: Decrease, Calcium binding to Troponin C [cellular level]
4. Key event: Disruption, Intracellular calcium mobilization [cellular level]
5. Key event: Disruption, Sarcomere assembly [cellular level]
6. Key event: Decrease, Cardiac contractility [organ level]
7. Key event: Decrease, Cardiac ejection fraction [organ level]
8. Adverse outcome: Heart failure [organ level]

Causal links:
- Blockade, L-Type Calcium Channels leads to Decrease, Calcium currents (adjacent, evidence high, quantitative understanding high)
- Decrease, Calcium currents leads to Decrease, Calcium binding to Troponin C (adjacent, evidence high, quantitative understanding high)
- Decrease, Calcium currents leads to Disruption, Intracellular calcium mobilization (adjacent, evidence high, quantitative understanding moderate)
- Decrease, Calcium binding to Troponin C leads to Decrease, Cardiac contractility (adjacent, evidence high, quantitative understanding high)
- Disruption, Intracellular calcium mobilization leads to Disruption, Sarcomere assembly (adjacent, evidence moderate, quantitative understanding low)
- Disruption, Sarcomere assembly leads to Decrease, Cardiac contractility (adjacent, evidence high, quantitative understanding low)
- Decrease, Cardiac contractility leads to Decrease, Cardiac ejection fraction (adjacent, evidence high, quantitative understanding high)
- Decrease, Cardiac ejection fraction leads to Heart failure (adjacent, evidence high, quantitative understanding high)

Prototypical stressors: Calcium channel blockers; Nifedipine (CAS 21829-25-4); Amlodipine (CAS 88150-42-9); Felodipine (CAS 72509-76-3); Nisoldipine (CAS 63675-72-9); Nimodipine (CAS 66085-59-4); Nitrendipine (CAS 39562-70-4); Diltiazem (CAS 42399-41-7); Verapamil (CAS 52-53-9)

Taxa (evidence): Vertebrates (high)
Life stages: All life stages (high)
Sex: Male (high), Female (high)

Name: L-type calcium channel blockade leading to heart failure via decrease in cardiac contractility
Adverse outcome pathway 261, AOP-Wiki. Short name: L-type calcium channel blockade leading to heart failure via contractility decrease
OECD status: Under Development

Abstract:
Calcium ions play a vital role in cellular and organism physiology. These ions are a central component of a complex system of intracellular messenger that mediates a wide range of biological processes. In the heart, calcium dynamics and signaling are essential for cardiac muscle contraction, thus the perturbation of these processes may impair organ function and health. Different types of calcium channels contribute to the timely regulation of calcium currents at the cellular level. Among them, the L-type calcium channels (LTCCs) are responsible for the excitation-contraction coupling of skeletal, smooth, and cardiac muscle. The pharmacological modulation of this target is an important tool for the treatment of cardiac pathologies, and several drugs that block LTCCs have been developed in the last few decades. However, pharmaceuticals (or any other chemical) that unintentionally block this channel in cardiac cells may lead to adverse cardiovascular effects.
This AOP describes the mechanistic linkage between LTCCs blockade and heart failure mediated by the decrease in cardiac contractility and reduction of ejection fraction. This AOP should be considered part of a network, together with AOP 262. The AOP development was based on over 1,100 in vitro, ex vivo and in vivo data points extracted from approximately 150 publications that investigated a) the effects of calcium channel blockers on different components of the cardiovascular system, and b) the effects of genetic manipulations of the drug target. For each Key Event (KE), a quantitative analysis was performed to determine effect direction and degree of responsiveness. A database-specific confidence index was assigned to each KE according to the degree of reproducibility of the effect. Many KEs of this AOP can be experimentally quantified using different specific endpoints. Therefore, the responsiveness analysis of each endpoint was performed to quantify the sensitivity of each measurement to the blockade of LTCCs. This knowledge has both biological and methodological significance. In the latter case, it can effectively inform the development of suitable testing strategies aimed at maximizing the probability to detect changes in a given KE. Several in silico methods are currently available to determine the quantitative relationship between various KEs in the two proposed AOPs in humans. Future development efforts will be aimed at combining those different methods to develop a fully quantitative AOP network. This AOP is intended to support the interpretation of the cardiovascular risk associated with drug-induced blockade of LTCCs.

Background:
Cardiovascular safety liabilities remain a major cause of drug attrition during preclinical and clinical development. Drug-induced cardiovascular toxicity was identified as an area of potential interest for AOP development by a network of experts convened by the UK National Centre for the Replacement, Refinement, and Reduction of Animals in Research (NC3Rs) and the European Union Reference Laboratory for alternatives to animal testing (EURL-ECVAM) in 2015. The blockade of L-type calcium channels (LTCCs) was proposed as one of the priority molecular initiating events (MIE) that may benefit from the AOP vision.
From a toxicological perspective, the key importance of ion currents for drug safety came to light with the discovery that hERG potassium channel inhibition is the most common mechanism of drug-induced long QT syndrome and torsades de pointes arrhythmia [PMID:16322774]. However, a growing body of research has demonstrated that drugs can affect more cardiac currents than previously expected (e.g. calcium current). Thus, the integrated assessment of drug inhibitory activity for multiple ion currents may provide a more accurate prediction of the toxicological risk [PMID:16322774]. Considering the newly recognized complexity of the phenomenon, several authors called for dedicated inter-disciplinary efforts aimed at improving our understanding of the mechanistic basis of cardiovascular liabilities, beyond hERG current blockade [PMID: 21306581]. This AOP is intended to support those efforts by providing a detailed map of the multi-scale effects mediated by LTCCs-blockade.